Protein-Dithiols (cpd27931) in ModelSEED biochemistry

formula C10H15N4O4R4S2, charge 1; SMILES *[NH2+][C@@H](CS)C(=O)N[C@@H](*)C(=O)N[C@@H](*)C(=O)N[C@@H](CS)C(*)=O

Synonyms: a [protein] with reduced L-cysteine residues; a protein dithiol; two reduced cysteine residues in a protein

MetaCyc Protein-Dithiols

Formed in:
- 2 GSH + Protein-Disulfides <=> Oxidized glutathione + Protein-Dithiols (rxn20613, EC 1.8.4.2)
- 2 GSH + Protein-Disulfides <=> Protein-Dithiols (rxn41172, EC 1.8.4.2)
- Protein-Disulfides + Red-Glutaredoxins <=> Ox-Glutaredoxins + Protein-Dithiols (rxn41905)
Consumed in:
- NAD-P-OR-NOP + Protein-Dithiols <=> H+ + NADH-P-OR-NOP + Protein-Disulfides (rxn17257, EC 1.8.1.8)
- ATP + peroxiredoxin-(S-hydroxy-S-oxocysteine) + Protein-Dithiols <=> ADP + Phosphate + peroxiredoxin-(S-hydroxycysteine) + Protein-Disulfides (rxn17368, EC 1.8.98.2)
- Protein-Dithiols [outside] + an [oxidized DsbD protein] [inside] <=> Protein-Disulfides [outside] + a [reduced DsbD protein] [inside] (rxn57348)
- Protein-Dithiols + an [oxidized DsbA protein] <=> Protein-Disulfides + a [reduced DsbA protein] (rxn57768)